Pathway figure: Metabolic pathway of isoflavones
Paper: Phytoestrogen Metabolism by Adult Human Gut Microbiota. Pilar Gaya, et al. Molecules. 2016 Aug;21(8):1034. PMC6274073, F1
